Adaptive immunity with Toll-like receptors
Modulation of adaptive immunity with Toll-like receptors. Santhakumar Manicassamy, et al. Semin Immunol. ;21(4):185-193. PMC4125416, F2

CpG or viral mediated activation of TLR9 leads to recruitment of MyD88 and TRAF6, and subsequent phosphorylation of IRF7, which promotes its translocation to the nucleus resulting in transcriptional activation of type I IFN genes. PI3K-AKT- signaling pathway activates mTOR which in-turn promotes TLR9-MyD88 complex formation through S6K phosphorylation and activation. Simultaneously, mTOR-mediated phosphorylation of 4E-BP results in dissociation of eukaryotic translation initiation factor (eIF)4E which binds to eIF4G/eIF4A complex and thus initiates more translation of IRF7 mRNA.

Automatic matches of the figure's words to Homo sapiens gene names (unchecked): MTOR, MYD88, EIF4E, IRF7, TRAF6
